Possible mechanisms of the effect of melatonin in HDP cells
Melatonin increases growth properties in human dermal papilla spheroids by activating AKT/GSK3β/β-Catenin signaling pathway. Sowon Bae, et al. PeerJ. 2022;10:e13461. PMC9123888, F6

Melatonin increases hair growth in human DP spheroids by activating the AKT/GSK3β/β-catenin signaling pathway via melatonin receptors.

Automatic matches of the figure's words to Homo sapiens gene names (unchecked): MTNR1A, MTNR1B, GSK3B, CTNNB1
